Model illustrating SPRY4-ERK function during spermatogonia recovery and regeneration in BU-damaged mouse testis
Restoration of Spermatogenesis is Dependent on Activation of a SPRY4-ERK Checkpoint Following Germline Stem Cell Damage. Ying Liu, et al. bioRxiv. 2025 Oct 14;NA(NA). PMC12632827, F6

(A) Wild-type spermatogonia achieve regeneration through a SPRY4-controlled signaling transition. At BU-D2, SPRY4 imposes repression to RTK signaling, inactivating both MAPK/ERK pathway and mTORC1, and poises the surviving Aundiff spermatogonia in quiescent state. By BU-D10, MAPK/ERK pathway is released to activate ERK1/2 in the cytoplasm of Aundiff spermatogonia, which then function as a major activator of mTORC1. Activated mTORC1 promotes Aundiff spermatogonia transition from quiescent to cell-cycle-activated phase (proliferation) and initiates regeneration. (B) In Spry4G-KO spermatogonia, both ERK1/2 and mTORC1 are activated in the cytoplasm of the surviving Aundiff spermatogonia immediately after damage (BU-D2), resulting in rapid proliferation in response to injury. By BU-D10, hyperactivated ERK1/2 locates to the nucleus of Aundiff spermatogonia and promotes fate commitment, suspending Aundiff spermatogonia proliferation with inactivated mTORC1. Q, quiescent Aundiff spermatogonia; A, activated Aundiff spermatogonia; P, fate-primed spermatogonia; PD, PD0325901; RAPA, Rapamycin

Possible Mus musculus genes, matched automatically to the figure's text: Spry4, ras, Pd
